Pathway: N(7)-methylguanine-tRNA biosynthesis
Organism: Halalkalibacterium halodurans (strain ATCC BAA-125 / DSM 18197 / FERM 7344 / JCM 9153 / C-125) (Bacillus halodurans)

Class: tRNA modification

Member: tRNA (guanine-N(7)-)-methyltransferase, gene trmB (BH3261), UniProt Q9K7U8, EC 2.1.1.33
  guanosine(46) in tRNA + S-adenosyl-L-methionine = N(7)-methylguanosine(46) in tRNA + S-adenosyl-L-homocysteine [RHEA:42708]
  Evidence for the pathway: by sequence model
